Enzyme: Transferred to 1.16.2.1
EC 1.9.98.1
Class: Oxidoreductases > Acting on a heme group of donors > With other, known, physiological acceptors

## Comment
* Transferred entry: iron-cytochrome-c reductase. now EC 1.16.2.1, iron-cytochrome-c reductase

## History
* EC 1.9.98.1 created 1972 as EC 1.9.99.1, transferred 2014 to EC 1.9.98.1, deleted 2025
